Organism: Mus musculus

Receptors in cell-cell communication lists:
Ccr1 (C-C chemokine receptor type 1): listed by Ding 2016, Yuzwa 2016

Ligand: CCL23